Pathway figure: Lower Extremity Vein Dysfunction in Chronic Venous Disease and Implications in Management of Varicose Veins
Paper: Mechanisms of Lower Extremity Vein Dysfunction in Chronic Venous Disease and Implications in Management of Varicose Veins. Joseph D. Raffetto, et al. Vessel Plus. ;5:36. PMC8270011, F3
Text mining of the figure suggests these Homo sapiens genes: DYM, PARP1, EPRS1, MAPK1, MAPK3, MAPK11, MAPK12, MAPK13, MAPK14, MAPK8, MAPK9, MAPK10, HIF1A, EPAS1, HIF3A, ARNT, ARNT2, BMAL1, MMP1, MMP2, MMP3, MMP7, MMP8, MMP9, MMP10, MMP11, MMP12, MMP13, MMP14, MMP15, MMP16, MMP17, MMP19, MMP20, MMP21, MMP23B, MMP24, MMP25, MMP26, MMP27, MMP28, HSP90AA1, HSP90B1, TRAP1, HSP90AB1, ANGPT1, ANGPT2, ANGPT4, AREG, BDNF, CSF1, EFNA1, EFNA2, EFNA3, EFNA4, EFNA5, EGF, EREG, FGF1, FGF10, FGF16, FGF17, FGF18, FGF19, FGF2, FGF20, FGF21, FGF22, FGF23, FGF3, FGF4, FGF5, FGF6, FGF7, FGF8, FGF9, FLT3LG, HGF, IGF1, IGF2, INS, KITLG, NGF, NTF3, NTF4, PDGFA, PDGFB, PDGFC, PDGFD, PGF, TGFA, VEGFA, VEGFB, VEGFC, VEGFD, BSG, CMA1, LCN2

Caption: Mechanisms linking increased venous hydrostatic pressure to upregulation of MMPs in varicose veins. Increased lower extremity venous hydrostatic pressure causes vein wall stretch, increased HIF mRNA expression and protein levels, and increased MMP levels. Increased vein wall stretch could also increase other MMP inducers such as EMMPRIN, chymase, hormones and neutrophil gelatinase-associated lipocalin (NGAL). Increased MMPs may activate protease activated receptors (PARs) in endothelial cells leading to activation of NO-cGMP pathway or EDHF and BKCa channels in VSM, leading to hyperpolarization, decreased Ca2+ influx, and VSM relaxation. Prolonged loss of contractile function in VSM causes a phenotypic switch to synthetic VSMCs and increased propensity to stretch. MMPs may also increase the release of growth factors and cause ECM degradation leading to VSMC migration, further decreases in vein contraction and increases in venous dilation, and VVs. MMP-induced ECM degradation may also cause valve degeneration leading to further increases in venous hydrostatic pressure. As indicated in shaded arrows, inhibitors of MMP synthesis (U-0126, HIF siRNA, 17-DMAG, Echinomycin, MMP siRNA), activity (MMP Inhibitor) or actions (Iberiotoxin) represent potential new tools for management of VVs. BKCa, large conductance Ca2+-activated K+ channels; DMOG, dimethyloxallyl glycine, inhibitor of HIF-prolyl hydroxylase; HIF, hypoxia-inducible factor; Hsp90, heat shock protein 90. MAPK, mitogen-activated protein kinase.
